MNXR200602: reaction in the MetaNetX namespace

Reaction: N-acetyl-beta-D-muramate 6-phosphate (MNXM1104008) + N-acetyl-beta-D-glucosamine (MNXM2138) = N-acetylmuramic acid 6-phosphate-N-acetylglucosamine (MNXM1560164) + H2O (WATER)
Mass and charge balanced.
Compounds:
- N-acetyl-beta-D-muramate 6-phosphate (MNXM1104008; chebi:58721), C11H17NO11P, charge -3, SMILES CC(=O)N[C@@H]1[C@@H](O[C@H](C)C(=O)[O-])[C@H](O)[C@@H](COP(=O)([O-])[O-])O[C@H]1O
- N-acetyl-beta-D-glucosamine (MNXM2138; chebi:28009), C8H15NO6, charge 0, SMILES CC(=O)N[C@@H]1[C@@H](O)[C@H](O)[C@@H](CO)O[C@H]1O
- N-acetylmuramic acid 6-phosphate-N-acetylglucosamine (MNXM1560164; metacycM:CPD1I0R-7), C19H30N2O16P, charge -3, SMILES CC(=O)N[C@@H]1[C@@H](O)[C@H](O[C@@H]2O[C@H](COP(=O)([O-])[O-])[C@@H](O)[C@H](O[C@H](C)C(=O)[O-])[C@H]2NC(C)=O)[C@@H](CO)O[C@H]1O
- H2O (WATER; mnx:WATER), H2O, charge 0, SMILES [H]O[H]
EC numbers: 3.2.1

The same reaction in each source database:
- MetaCyc RXN1I0R-19: N-acetylmuramic acid 6-phosphate-N-acetylglucosamine + H2O => N-acetyl-D-muramate 6-phosphate + N-acetyl-beta-D-glucosamine
